Compound: Labetalol
KEGG compound C07063

Properties:
  Formula: C19H24N2O3
  Exact mass: 328.1787
  Mol weight: 328.4055

Comment:
  Same as: D08106

Cross-references:
  CAS: 36894-69-6
  PubChem: 9275
  ChEBI: 6343
  NIKKAJI: J19.703C
